Compound: 1-Nitro-5,6-dihydroxy-dihydronaphthalene
KEGG compound C14801
Also called: 1,2-Dihydro-5-nitro-1,2-naphthalenediol

[Properties]
- Formula: C10H9NO4
- Exact mass: 207.0532
- Mol weight: 207.18

[Reactions]
- 1-Nitronaphthalene-5,6-oxide + H2O <=> 1-Nitro-5,6-dihydroxy-dihydronaphthalene (R07027, EC 3.3.2.9)

[Pathways]
- Metabolism of xenobiotics by cytochrome P450 (map00980)

[Cross-references]
- PubChem: 17395799
- ChEBI: 34099
- J-GLOBAL: J2.789.427E
